Organism: Mus musculus
Source: PhosphoSitePlus kinase-substrate dataset
Notation: residue and position, then seven residues on each side, with modifiable residues in lower case

Substrates (2):
- Sox9 (SRY (sex determining region Y)-box 9): S492 PSIPQTHsPQHWEQP (in vivo, human kinase)
- Etv5 (ets variant 5): S367 PPYQRRGsLQLWQFL (in vivo)

Kinase: Mast4 (microtubule associated serine/threonine kinase family member 4)
